Dermatan-Sulfate (cpd26950) in ModelSEED biochemistry

formula C54H76N3O56R3S4, charge -6; SMILES *[NH2+][C@@H](CO[C@@H]1OC[C@@H](O[C@@H]2O[C@H](CO)[C@H](O)[C@H](O[C@@H]3O[C@H](CO)[C@H](O)[C@H](O[C@@H]4O[C@H](C(=O)[O-])[C@@H](O[C@@H]5O[C@H](CO)[C@H](OS(=O)(=O)[O-])[C@H](O[C@@H]6O[C@@H](C(=O)[O-])[C@@H](O[C@@H]7O[C@H](CO)[C@H](OS(=O)(=O)[O-])[C@H](O[C@@H]8O[C@@H](C(=O)[O-])[C@@H](O*)[C@H](O)[C@H]8OS(=O)(=O)[O-])[C@H]7NC(C)=O)[C@H](O)[C@H]6OS(=O)(=O)[O-])[C@H]5NC(C)=O)[C@H](O)[C@H]4O)[C@H]3O)[C@H]2O)[C@H](O)[C@H]1O)C(*)=O

Synonyms: dermatan sulfate containing 4-O-sulfo-N-acetyl-D-galactosamine and L-iduronate 2-O-sulfate

MetaCyc Dermatan-Sulfate

Formed in:
- 3-phosphoadenylylsulfate + Dermatan-sulfate-L-IdoA2S <=> Adenosine 3-5-bisphosphate + H+ + Dermatan-Sulfate (rxn57253)
- 3-phosphoadenylylsulfate + Dermatan-NAcGal-4-sulfates <=> Adenosine 3-5-bisphosphate + H+ + Dermatan-Sulfate (rxn60204)
- Dermatan-Sulfate <=> 4-Deoxy-beta-D-gluc-4-enuronosyl-(1,3)-N-acetyl-D-galactosamine 4-sulfate + Dermatan-Sulfate (rxn60851)
Consumed in:
- Dermatan-Sulfate <=> 4-Deoxy-beta-D-gluc-4-enuronosyl-(1,3)-N-acetyl-D-galactosamine 4-sulfate (rxn18948, EC 4.2.2.19, 4.2.2.20)
- H2O + Dermatan-Sulfate <=> Dermatan-sulfate-disaccharides (rxn21994, EC 3.2.1.35)
- Dermatan-Sulfate <=> Sulfate + N-Acetyl-beta-D-galactosamine + IdoA (rxn42545)
- H2O + Dermatan-Sulfate <=> IdoA + Dermatan-NacGal (rxn44975, EC 3.2.1.76)
- 3-phosphoadenylylsulfate + Dermatan-Sulfate <=> Adenosine 3-5-bisphosphate + H+ + Dermatan-NAcGal-46-disulfates (rxn58597)